Left side:
- L-serine [L-serine zwitterion]: CHEBI:33384; formula C3H7NO3, charge 0; SMILES [NH3+][C@@H](CO)C(=O)[O-]
Right side:
- 2-aminoprop-2-enoate [2-ammonioprop-2-enoate]: CHEBI:76565; formula C3H5NO2, charge 0; SMILES C=C([NH3+])C(=O)[O-]
- H2O [water]: CHEBI:15377; formula H2O, charge 0; SMILES O
Reaction SMILES (left to right): [NH3+][C@@H](CO)C(=O)[O-]>>C=C([NH3+])C(=O)[O-].[H]O[H]
Status: approved, chemically balanced.

Enzymes curated in Swiss-Prot (9 proteins, 9 organisms):
- Dictyostelium discoideum (Social amoeba): srr, Serine racemase (Q54HH2; experimental; PMID:32474107)
- Arabidopsis thaliana (Mouse-ear cress): SR, Serine racemase (Q2PGG3; by similarity)
- Bos taurus (Bovine): SRR, Serine racemase (A0JNI4; by similarity)
- Homo sapiens (Human): SRR, Serine racemase (Q9GZT4; by similarity)
- Mus musculus (Mouse): Srr, Serine racemase (Q9QZX7; by similarity)
- Oryza sativa subsp. indica (Rice): OsI_16936, Serine racemase (A2XWA9; by similarity)
- Oryza sativa subsp. japonica (Rice): SERR, Serine racemase (Q7XSN8; by similarity)
- Rattus norvegicus (Rat): Srr, Serine racemase (Q76EQ0; by similarity)
- Schizosaccharomyces pombe (strain 972 / ATCC 24843) (Fission yeast): sry1, Serine racemase (O59791; by similarity)

Literature: PMID:8236444, PMID:4750769, PMID:14596599

These participants make up RHEA:40663: L-serine = 2-aminoprop-2-enoate + H2O
Cross-references: EcoCyc RXN-15125; MetaCyc RXN-15125; KEGG R00590
Comment: RHEA:40663 part of RHEA:19169
